Caption: Pathway representation of relative expression levels by tissue. The line thicknesses reflect the (34-CT) levels for each gene with thicker lines denoting greater RNA transcript levels. Dotted lines indicate that the (34 - CT) value was 0 or less than 0 and that there was no significant amount of transcript.
Paper: Quantitative RT-PCR Comparison of the Urea and Nitric Oxide Cycle Gene Transcripts in Adult Human Tissues. Meaghan Anne Neill, et al. Mol Genet Metab. ;97(2):121-127. PMC2680466, F3
Pathway figure: Pathway representation of relative expression levels by tissue
